MNXR137522: Isomerase-for-methoxy-meroacid-2

Reaction: cis-41-C58oyl-ACP (MNXM11008) + S-adenosyl-L-methionine (MNXM1363767) = S-adenosyl-L-homocysteine (MNXM1102167) + methoxy-meroacyl-ACP-2 (MNXM12246)
Not balanced or not checked.
Compounds:
- cis-41-C58oyl-ACP (MNXM11008; seedM:cpd16934)
- S-adenosyl-L-methionine (MNXM1363767; chebi:59789), C15H23N6O5S, charge 1, SMILES C[S+](CC[C@H]([NH3+])C(=O)[O-])C[C@H]1O[C@@H](N2C=NC3=C2N=CN=C3N)[C@H](O)[C@@H]1O
- S-adenosyl-L-homocysteine (MNXM1102167; chebi:57856), C14H20N6O5S, charge 0, SMILES NC1=NC=NC2=C1N=CN2[C@@H]1O[C@H](CSCC[C@H]([NH3+])C(=O)[O-])[C@@H](O)[C@H]1O
- methoxy-meroacyl-ACP-2 (MNXM12246; seedM:cpd16965)

The same reaction in each source database:
- ModelSEED rxn13480 (Isomerase-for-methoxy-meroacid-2; ISOMMER2): S-Adenosyl-L-methionine + cis-41-C58oyl-ACP = S-Adenosyl-homocysteine + H+ + methoxy-meroacyl-ACP-2
